Pathway: NAD(+) biosynthesis
Organism: Koribacter versatilis (strain Ellin345)

Class: Cofactor biosynthesis

Sub-pathway: quinolinate from L-kynurenine
Step 2 of 3: Kynureninase, gene kynU (Acid345_0680), UniProt Q1ITW5, EC 3.7.1.3
  L-kynurenine + H2O = anthranilate + L-alanine + H(+) [RHEA:16813]
  3-hydroxy-L-kynurenine + H2O = 3-hydroxyanthranilate + L-alanine + H(+) [RHEA:25143]
  Cofactors: pyridoxal 5'-phosphate
  Evidence for the pathway: by sequence model
